Steroid biosynthesis
Source: KEGG, through Pathway Commons. Organism: Homo sapiens.
Linked maps: Brassinosteroid biosynthesis; Primary bile acid biosynthesis; Steroid hormone biosynthesis; Terpenoid backbone biosynthesis
Pathway Commons derived these pairs by rule from the database's reactions. Any PMIDs belong to those reactions, and may not test the pair.

Binary relations derived from the pathway's reactions:
CYP27B1 catalyses a step that precedes the step catalysed by CYP2R1.
CYP2R1 catalyses a step that precedes the step catalysed by CYP27B1.
CYP51A1 catalyses a step that precedes the step catalysed by DHCR24, LSS; TM7SF2 [PMID 2007571, 3771545, 8619637, 11969204, 12618959, 16784888 and 1 more].
DHCR24 catalyses a step that precedes the step catalysed by CYP51A1, DHCR7, FAXDC2, LSS, TM7SF2; EBP [PMID 10391218, 10391219, 11519011, 14404284, 17984220, 19520779 and 2 more]; SC5D [PMID 3037232, 10344195, 10786622, 11519011, 12189593, 17984220 and 2 more].
DHCR7 catalyses a step that precedes the step catalysed by DHCR24 [PMID 6833883, 9291139, 9465114, 10329655, 11519011, 11969204 and 5 more]; SC5D; SOAT1 [PMID 8049197, 8407899, 9020103, 9465114, 9634533, 9653161 and 11 more].
EBP catalyses a step that precedes the step catalysed by DHCR24 [PMID 3037232, 9894009, 10391219, 11519011, 12133002, 17984220 and 2 more]; SC5D [PMID 2422166, 3997841, 9291139, 9894009, 10344195, 10391218 and 8 more]; TM7SF2.
FAXDC2 catalyses a step that precedes the step catalysed by DHCR24, NSDHL, TM7SF2.
FDFT1 catalyses a step that precedes the step catalysed by SQLE [PMID 7864626, 10666321, 10896663].
HSD17B7 catalyses a step that precedes the step catalysed by NSDHL.
LIPA catalyses a step that precedes the step catalysed by DHCR7, SOAT1.
LSS catalyses a step that precedes the step catalysed by CYP51A1 [PMID 2007571, 3771545, 5918048, 8593458, 8619637, 11969204 and 2 more]; DHCR24 [PMID 1577721, 3356951, 3746668, 5918048, 8593458, 14404284 and 3 more]; SQLE.
NSDHL catalyses a step that precedes the step catalysed by FAXDC2; HSD17B7 [PMID 4401584, 10710235, 11969204, 12829805, 14506130].
SC5D catalyses a step that precedes the step catalysed by DHCR24, EBP; DHCR7 [PMID 3997841, 9291139, 9465114, 9634533, 9653161, 9683613 and 9 more].
SOAT1 catalyses a step that precedes the step catalysed by DHCR7, LIPA.
SQLE catalyses a step that precedes the step catalysed by FDFT1; LSS [PMID 5918048, 8593458, 10666321, 14766201].
TM7SF2 catalyses a step that precedes the step catalysed by CYP51A1, DHCR24, EBP, FAXDC2.
4alpha-Methylzymosterol is consumed under control of HSD17B7.
Each of 4,4-Dimethyl-5a-cholesta-8-en-3b-ol, 7-dehydrodesmosterol, 24,25-dihydrolanosterol, isofucosterol, campesterol is consumed under control of DHCR24.
Each of Episterol, avenasterol is consumed under control of SC5D.
4a-Carboxy-4b-methyl-5a-cholesta-8,24-dien-3b-ol is consumed under control of FAXDC2, NSDHL.
3-dehydro-4-methylzymosterol is consumed under control of HSD17B7, NSDHL.
coenzyme A is consumed under control of SOAT1.
squalene is consumed under control of FDFT1; SQLE [PMID 10666321].
(S)-2,3-epoxysqualene is consumed under control of LSS [PMID 5918048, 8593458, 14766201, 17925399, 17925400, 18830876 and 1 more]; SQLE.
presqualene diphosphate is consumed under control of FDFT1 [PMID 10896663].
cholesterol is consumed under control of DHCR7; SOAT1 [PMID 8049197, 8407899, 9020103, 9756920, 9857049, 10438503 and 4 more].
5alpha-cholesta-7,24-dien-3beta-ol is consumed under control of DHCR24 [PMID 3037232, 11519011, 17984220, 19520779, 19520780]; EBP.
lanosterol is consumed under control of CYP51A1 [PMID 2007571, 3771545, 8619637, 11969204, 18694951, 20149798]; DHCR24 [PMID 1577721, 3356951, 3746668, 14404284, 23050906, 24095826]; LSS.
5alpha-cholest-8-en-3beta-ol is consumed under control of EBP [PMID 10391218, 10391219, 11111101, 11969204, 14404284, 26114596].
cholesteryl ester is consumed under control of LIPA [PMID 1718995, 8112342, 8146180, 9705237, 25699256]; SOAT1.
5alpha-cholest-7-en-3beta-ol is consumed under control of DHCR24; EBP [PMID 11111101]; SC5D [PMID 10344195, 10786622, 12189593, 12812989, 14404284, 26114596].
2-trans,6-trans-farnesyl diphosphate is consumed under control of FDFT1.
cholesta-5,7-dien-3beta-ol is consumed under control of DHCR24, SC5D; DHCR7 [PMID 9465114, 9634533, 9653161, 9683613, 14404284, 15670717 and 2 more].
Each of obtusifoliol, formic acid is consumed under control of CYP51A1.
4,4-dimethyl-5alpha-cholesta-8,14,24-trien-3beta-ol is consumed under control of CYP51A1; TM7SF2 [PMID 12618959, 16784888].
calcitriol is consumed under control of CYP27B1.
calcidiol is consumed under control of CYP27B1 [PMID 9333115, 9486994, 9837822, 10518789, 11856765, 12855575 and 6 more]; CYP2R1.
acyl-CoA is consumed under control of SOAT1 [PMID 8049197, 8407899, 9756920, 10438503, 11584272, 19141679 and 1 more].
zymosterol is consumed under control of EBP [PMID 2422166, 9894009, 10391218, 10391219, 12133002].
14-demethyllanosterol is consumed under control of DHCR24, FAXDC2, TM7SF2.
24-methylenecholesterol is consumed under control of DHCR24, DHCR7.
calciol is consumed under control of CYP2R1 [PMID 8201479, 12867411, 15128933, 15465040].
24-methylidenelophenol is consumed under control of EBP.
4alpha-methyl-5alpha-ergosta-8,14,24(28)-trien-3beta-ol is consumed under control of CYP51A1, TM7SF2.
ergosta-5,7,24(28)-trien-3beta-ol is consumed under control of DHCR7, SC5D.
4alpha-Methylfecosterol is consumed under control of EBP, TM7SF2.
5-Dehydroavenasterol is consumed under control of DHCR7.
4alpha-Methylzymosterol is used to produce 3-dehydro-4-methylzymosterol.
4,4-Dimethyl-5a-cholesta-8-en-3b-ol is used to produce 14-demethyllanosterol.
Episterol is used to produce ergosta-5,7,24(28)-trien-3beta-ol.
4a-Carboxy-4b-methyl-5a-cholesta-8,24-dien-3b-ol is used to produce 3-dehydro-4-methylzymosterol; 14-demethyllanosterol [PMID 6299366, 7430141, 14653780].
3-dehydro-4-methylzymosterol is used to produce 4a-Carboxy-4b-methyl-5a-cholesta-8,24-dien-3b-ol, 4alpha-Methylzymosterol.
coenzyme A is used to produce acyl-CoA, cholesterol.
squalene is used to produce (S)-2,3-epoxysqualene [PMID 1964954, 10666321]; presqualene diphosphate.
(S)-2,3-epoxysqualene is used to produce squalene; lanosterol [PMID 5918048, 8593458, 14766201, 17925399, 17925400, 18830876 and 1 more].
presqualene diphosphate is used to produce squalene [PMID 10896663]; 2-trans,6-trans-farnesyl diphosphate.
cholesterol is used to produce cholesta-5,7-dien-3beta-ol, coenzyme A; cholesteryl ester [PMID 4335615, 4340992, 8049197, 8407899, 9756920, 9829992 and 7 more].
5alpha-cholesta-7,24-dien-3beta-ol is used to produce 5alpha-cholest-7-en-3beta-ol [PMID 7946524, 17984220, 19520779, 19520780]; zymosterol.
lanosterol is used to produce (S)-2,3-epoxysqualene, formic acid; 4,4-dimethyl-5alpha-cholesta-8,14,24-trien-3beta-ol [PMID 2007571, 3771545, 7946524, 8619637, 10405341, 11111101 and 2 more]; 24,25-dihydrolanosterol [PMID 14404284, 23050906, 24095826].
5alpha-cholest-8-en-3beta-ol is used to produce 5alpha-cholest-7-en-3beta-ol [PMID 4475632, 5810070, 10391218, 10391219, 11111101, 12133002 and 2 more].
avenasterol is used to produce 5-Dehydroavenasterol.
cholesteryl ester is used to produce cholesterol [PMID 2066663, 2318975, 7240206, 7350913, 11514232, 15265857 and 6 more]; acyl-CoA, fatty acid.
5alpha-cholest-7-en-3beta-ol is used to produce 5alpha-cholesta-7,24-dien-3beta-ol [PMID 7946524]; 5alpha-cholest-8-en-3beta-ol [PMID 4475632, 5810070, 11111101, 12133002]; cholesta-5,7-dien-3beta-ol [PMID 10344195, 12189593, 12812989, 14404284, 26114596].
2-trans,6-trans-farnesyl diphosphate is used to produce presqualene diphosphate.
cholesta-5,7-dien-3beta-ol is used to produce cholesterol [PMID 9465114, 14404284, 15670717, 26114596]; 5alpha-cholest-7-en-3beta-ol, 7-dehydrodesmosterol.
obtusifoliol is used to produce 4alpha-methyl-5alpha-ergosta-8,14,24(28)-trien-3beta-ol, formic acid.
4,4-dimethyl-5alpha-cholesta-8,14,24-trien-3beta-ol is used to produce lanosterol [PMID 7946524, 11111101, 11969204]; 14-demethyllanosterol [PMID 7946524, 9878250, 11969204, 12618959, 16784888].
calcitriol is used to produce calcidiol.
calcidiol is used to produce calcitriol [PMID 9333115, 10518789, 11856765, 12855575, 14671156, 15208365]; calciol.
acyl-CoA is used to produce coenzyme A; cholesteryl ester [PMID 8049197, 8407899, 9756920, 10438503, 11584272, 19141679 and 1 more].
zymosterol is used to produce 5alpha-cholesta-7,24-dien-3beta-ol [PMID 2422166, 10391218, 10391219].
14-demethyllanosterol is used to produce 4,4-Dimethyl-5a-cholesta-8-en-3b-ol; 4a-Carboxy-4b-methyl-5a-cholesta-8,24-dien-3b-ol [PMID 6299366, 7430141, 14653780]; 4,4-dimethyl-5alpha-cholesta-8,14,24-trien-3beta-ol [PMID 7946524, 11969204].
24-methylenecholesterol is used to produce campesterol, ergosta-5,7,24(28)-trien-3beta-ol.
7-dehydrodesmosterol is used to produce cholesta-5,7-dien-3beta-ol.
24,25-dihydrolanosterol is used to produce lanosterol.
isofucosterol is used to produce sitosterol.
campesterol is used to produce 24-methylenecholesterol.
calciol is used to produce calcidiol [PMID 7690968, 7937829, 12867411, 15465040].
24-methylidenelophenol is used to produce 4alpha-Methylfecosterol.
4alpha-methyl-5alpha-ergosta-8,14,24(28)-trien-3beta-ol is used to produce 4alpha-Methylfecosterol, obtusifoliol.
formic acid is used to produce lanosterol, obtusifoliol.
ergosta-5,7,24(28)-trien-3beta-ol is used to produce 24-methylenecholesterol, Episterol.
4alpha-Methylfecosterol is used to produce 24-methylidenelophenol, 4alpha-methyl-5alpha-ergosta-8,14,24(28)-trien-3beta-ol.
5-Dehydroavenasterol is used to produce isofucosterol.
CYP27B1 controls production of calcitriol [PMID 9333115, 10518789, 11856765, 12855575, 14671156, 15208365 and 3 more]; calcidiol.
CYP2R1 controls production of calcidiol [PMID 12867411, 15128933, 15465040, 18511070]; calciol.
CYP51A1 controls production of 4alpha-methyl-5alpha-ergosta-8,14,24(28)-trien-3beta-ol, formic acid, lanosterol, obtusifoliol; 4,4-dimethyl-5alpha-cholesta-8,14,24-trien-3beta-ol [PMID 2007571, 3771545, 8619637, 11969204, 20149798].
DHCR24 controls production of 14-demethyllanosterol, 24-methylenecholesterol, 4,4-Dimethyl-5a-cholesta-8-en-3b-ol, 5alpha-cholesta-7,24-dien-3beta-ol, 7-dehydrodesmosterol, campesterol, cholesta-5,7-dien-3beta-ol, lanosterol, sitosterol; 5alpha-cholest-7-en-3beta-ol [PMID 3037232, 11519011, 17984220, 19520779, 19520780]; 24,25-dihydrolanosterol [PMID 1577721, 3356951, 3746668, 14404284, 23050906, 24095826].
DHCR7 controls production of cholesterol [PMID 9465114, 9634533, 9653161, 9683613, 14404284, 15670717 and 3 more]; cholesta-5,7-dien-3beta-ol [PMID 16446309]; 24-methylenecholesterol, ergosta-5,7,24(28)-trien-3beta-ol, isofucosterol.
EBP controls production of 5alpha-cholesta-7,24-dien-3beta-ol [PMID 2422166, 9894009, 10391218, 10391219, 12133002]; 5alpha-cholest-8-en-3beta-ol [PMID 11111101]; 5alpha-cholest-7-en-3beta-ol [PMID 10391218, 10391219, 11111101, 11969204, 14404284, 26114596]; 24-methylidenelophenol, 4alpha-Methylfecosterol, zymosterol.
FAXDC2 controls production of 14-demethyllanosterol, 4a-Carboxy-4b-methyl-5a-cholesta-8,24-dien-3b-ol.
FDFT1 controls production of squalene [PMID 1318747, 7864626, 10896663]; presqualene diphosphate [PMID 10896663]; 2-trans,6-trans-farnesyl diphosphate.
HSD17B7 controls production of 3-dehydro-4-methylzymosterol, 4alpha-Methylzymosterol.
LIPA controls production of cholesterol; fatty acid [PMID 1718995, 8112342, 8146180, 9705237, 25699256].
LSS controls production of (S)-2,3-epoxysqualene; lanosterol [PMID 5918048, 8593458, 14766201, 17925399, 17925400, 18830876 and 1 more].
NSDHL controls production of 3-dehydro-4-methylzymosterol, 4a-Carboxy-4b-methyl-5a-cholesta-8,24-dien-3b-ol.
SC5D controls production of 5-Dehydroavenasterol, 5alpha-cholest-7-en-3beta-ol, Episterol, ergosta-5,7,24(28)-trien-3beta-ol; cholesta-5,7-dien-3beta-ol [PMID 10344195, 10786622, 12189593, 12812989, 14404284, 26114596].
SOAT1 controls production of acyl-CoA, cholesterol, coenzyme A; cholesteryl ester [PMID 8049197, 8407899, 9756920, 10438503, 11584272, 15850387 and 2 more].
SQLE controls production of squalene; (S)-2,3-epoxysqualene [PMID 10666321].
TM7SF2 controls production of 4,4-dimethyl-5alpha-cholesta-8,14,24-trien-3beta-ol, 4alpha-Methylfecosterol, 4alpha-methyl-5alpha-ergosta-8,14,24(28)-trien-3beta-ol; 14-demethyllanosterol [PMID 12618959, 16784888].
3-dehydro-4-methylzymosterol reacts with carbon dioxide.
coenzyme A reacts with cholesteryl ester.
Each of squalene, presqualene diphosphate reacts with diphosphoric acid.
cholesterol reacts with acyl-CoA [PMID 8049197, 8407899, 9756920, 10438503, 11584272, 19141679 and 1 more].
Each of 4,4-dimethyl-5alpha-cholesta-8,14,24-trien-3beta-ol, 4alpha-methyl-5alpha-ergosta-8,14,24(28)-trien-3beta-ol reacts with formic acid.

Genes (16): CYP27B1, CYP2R1, CYP51A1, DHCR24, DHCR7, EBP, FAXDC2, FDFT1, HSD17B7, LIPA, LSS, NSDHL, SC5D, SOAT1, SQLE, TM7SF2
Small molecules (41): (S)-2,3-epoxysqualene; 14-demethyllanosterol; 2-trans,6-trans-farnesyl diphosphate; 24,25-dihydrolanosterol; 24-methylenecholesterol; 24-methylidenelophenol; 3-dehydro-4-methylzymosterol; 4,4-Dimethyl-5a-cholesta-8-en-3b-ol; 4,4-dimethyl-5alpha-cholesta-8,14,24-trien-3beta-ol; 4a-Carboxy-4b-methyl-5a-cholesta-8,24-dien-3b-ol; 4alpha-Methylfecosterol; 4alpha-Methylzymosterol; 4alpha-methyl-5alpha-ergosta-8,14,24(28)-trien-3beta-ol; 5-Dehydroavenasterol; 5alpha-cholest-7-en-3beta-ol; 5alpha-cholest-8-en-3beta-ol; 5alpha-cholesta-7,24-dien-3beta-ol; 7-dehydrodesmosterol; Episterol; acyl-CoA; avenasterol; calcidiol; calciol; calcitriol; campesterol; carbon dioxide; cholesta-5,7-dien-3beta-ol; cholesterol; cholesteryl ester; coenzyme A; diphosphoric acid; ergosta-5,7,24(28)-trien-3beta-ol; fatty acid; formic acid; isofucosterol; lanosterol; obtusifoliol; presqualene diphosphate; sitosterol; squalene; zymosterol